S100A10: pathway-derived functional interactions
Reactome functional interaction network. Organism: Homo sapiens.

S100A10 acts on [activation] PLAT, PLG.
S100A10 is acted on by [expression control] EP300, FOS, FOXA1, JUN, JUND, NR3C1, STAT3, TCF7L2.
S100A10 is functionally linked, without direction, to [same complex] ANXA2.